Protein: ACP1 (acid phosphatase 1)
Species: Bos taurus
Database: PhosphoSitePlus regulatory sites
Protein type: Cofactor and Vitamin Metabolism - riboflavin; EC 3.1.3.2; EC 3.1.3.48; Motility/polarity/chemotaxis; PHOSPHATASE; Phosphatase (non-protein); Protein phosphatase, tyrosine (non-receptor)
UniProt: Q3SZ94

Modified sites with a known effect (2):
- Y132 phosphorylation: QLIIEDPyYGNDADF | domain LMWPc | function: enzymatic activity, induced | PMID 10452533
- Y133 phosphorylation: LIIEDPYyGNDADFE | domain LMWPc | function: molecular association, regulation | protein binding: GRB2 (induced) | PMID 10452533
